Enthd1: innate immunity interactions
Curated in InnateDB. Organism: Mus musculus.

- Stat4 interacts with Enthd1 (transcriptional regulation; Enthd1 dna). chromatin immunoprecipitation array, CD4-positive helper T cell, PMID 19710469